Target: SEMA3C
Organism: Homo sapiens
Identifier: Q99985
Protein name: Semaphorin-3C

Regulation collected from pathway and interaction resources:
1. GATA6 (Transcription factor GATA-6) induces transcription of SEMA3C [ExTRI, ReMap, SIGNOR, DoRothEA confidence D; PMID 16557299, 19666519]
2. CTNNB1 (Catenin beta-1) induces transcription of SEMA3C [TFactS; PMID 12782598]
3. ESR1 (Estrogen receptor) regulates transcription of SEMA3C [HTRIdb, PAZAR, ReMap, DoRothEA confidence B; PMID 18414489]
4. Small molecules without a cited paper, each acts on SEMA3C: 60838 [CancerDrugsDB]

Intercellular roles and location: extracellular, intracellular, ligand, receptor, secreted